N-Acetylaspartylglutamylglutamate (cpd31341) in ModelSEED biochemistry

formula C16H19N3O11, charge -4, mass 433.1333; SMILES CC(=O)N[C@@H](CC(=O)[O-])C(=O)N[C@@H](CCC(=O)[O-])C(=O)N[C@@H](CCC(=O)[O-])C(=O)[O-]; InChIKey XNHNFLZMOUNVIW-GUBZILKMSA-J

Synonyms: (2S)-2-({N-[(2S)-2-acetamido-3-carboxylatopropanoyl]-5-oxidanidyl-5-oxidanylidene-L-norvalyl}amino)pentanedioate; N-acetyl-L-aspartyl-L-glutamyl-L-glutamate; N-Acetyl-L-aspartyl-L-glutamyl-L-glutamate; N-acetyl-L-alpha-aspartyl-L-glutamyl-L-glutamate; N-acetyl-alpha-L-aspartyl-L-glutamyl-L-glutamate; NAAG2

KEGG C20776; MetaCyc CPD-16471; ChEBI 76935

Formed in:
- 2 ATP + 2 L-Glutamate + N-Acetyl-L-aspartate <=> 2 ADP + 2 Phosphate + 2 H+ + N-Acetylaspartylglutamylglutamate (rxn40421, EC 6.3.2.42)
- ATP + L-Glutamate + NAAG <=> ADP + Phosphate + H+ + N-Acetylaspartylglutamylglutamate (rxn40434)
- H2O [inside] + ATP [inside] + N-Acetylaspartylglutamylglutamate [inside] => ADP [inside] + Phosphate [inside] + H+ [inside] + N-Acetylaspartylglutamylglutamate [outside] (rxn56154)
Consumed in:
- H2O + N-Acetylaspartylglutamylglutamate <=> L-Glutamate + NAAG (rxn40430)